SAT1: innate immunity interactions
Curated in InnateDB. Organism: Homo sapiens.

- SAT1 physically associates with ITGA9 (physical association). pull down, PMID 15479742
- SAT1 physically associates with ITGA9 (physical association). pull down, ovary, PMID 15479742